Pathway: xylan degradation
Organism: Aspergillus aculeatus

Class: Glycan degradation

Member: Probable exo-1,4-beta-xylosidase xlnD, gene xlnD, UniProt C0STH4, EC 3.2.1.37
  Hydrolysis of (1->4)-beta-D-xylans, to remove successive D-xylose residues from the non-reducing termini.
  Location: Secreted
Member: Endo-1,4-beta-xylanase, gene xynIA, UniProt O59859, EC 3.2.1.8
  Endohydrolysis of (1->4)-beta-D-xylosidic linkages in xylans.
  Location: Secreted
